Polycomb repressive complex 1, RING2-PCGF4-CBX7-PHC2 variant
Organism: Homo sapiens
Complex Portal accession: CPX-7552
Also called: RING1B-BMI1-CBX7-PHC2 complex; cPRC1.4 complex; Canonical PRC1 complex

E3 ubiquitin-protein ligase that acts as a transcriptional repressor by mediating the monoubiquitination of Lys-119 of histone H2A, compacting chromatin, stalling RNA polymerase II and transcriptionally silencing genes. CBX7 plays a role in stem cell self-renewal.

Properties: The RNF2 and PCGF components associate through extensive contacts between partially hydrophilic surfaces of their RING fingers, forming a heterodimeric RING ubiquitin ligase. The Ub-like motif in RNF2 binds the CBX protein. Ub-like motifs of PCGF2/4 proteins bind PHC family members. PRC1 aggregates may form in a cooperativity-driven, hierarchical manner, for example through heterodimerization of RING1-RNF2. MBT domain (IPR004092) proteins are often found associated with these complexes.

Gene Ontology: chromatin (GO:0000785); heterochromatin formation (GO:0031507); PRC1 complex (GO:0035102); negative regulation of DNA-templated transcription (GO:0045892); histone ubiquitin ligase activity (H2A-K119 specific) (GO:0140862)

Components:
1. CBX7 (Chromobox protein homolog 7, UniProt O95931)
2. BMI1 (Polycomb complex protein BMI-1, UniProt P35226)
3. PHC2 (Polyhomeotic-like protein 2, UniProt Q8IXK0)
4. RNF2 (E3 ubiquitin-protein ligase RING2, UniProt Q99496)

EC: 2.3.2.27
PDB structures: 2H0D, 3GS2, 7ND1
Evidence: biological system reconstruction evidence based on inference from background scientific knowledge used in manual assertion (ECO:0005547)
References: PMID 33202645, PMID 34009336, PMID 34659360, PMID 34680880